Organism: Mus musculus
Source: PhosphoSitePlus regulatory sites

Modified sites with a known effect (1):
- S359 phosphorylation: DKKKEKGsVMIQNNA | function: molecular association, regulation; intracellular localization | process: neural plasticity | protein binding: ARHGEF9 (disrupted); gephyrin (disrupted) | PMID 32620552

Protein: Gabra2 (gamma-aminobutyric acid type A receptor subunit alpha 2)
Protein type: Membrane protein, integral; Membrane protein, multi-pass; Transporter; Transporter, ion channel
UniProt: P26048
